Cyclosporine (part 3 of 3)
Rattus norvegicus, Comparative Toxicogenomics Database, MeSH D016572

- [Cyclosporine results in increased lipid oxidation] which results in increased abundance of Malondialdehyde, in Kidney (PMID 29975447)
- [Calcitriol co-treated with Cyclosporine] results in decreased lymphocyte activation, in T-Lymphocytes (PMID 9112343)
- allicin inhibits the reaction [[Cyclosporine affects membrane lipid catabolic process] which results in increased abundance of Malondialdehyde], in Kidney (PMID 27596067)
- [Cyclosporine affects membrane lipid catabolic process] which results in increased abundance of Malondialdehyde, in Kidney (PMID 27596067)
- [Cyclosporine co-treated with isosorbide-5-mononitrate] results in increased membrane lipid catabolic process, in Plasma (PMID 17954157)
- Cyclosporine results in decreased membrane lipid catabolic process, in Testis (PMID 18766458)
- Cyclosporine results in increased membrane lipid catabolic process, in Plasma (PMID 15001429)
- Cyclosporine results in increased membrane lipid catabolic process, in Pancreas (PMID 15001429)
- Vitamin E inhibits the reaction [Cyclosporine results in increased membrane lipid catabolic process], in Plasma (PMID 15001429)
- Vitamin E inhibits the reaction [Cyclosporine results in increased membrane lipid catabolic process], in Pancreas (PMID 15001429)
- Cyclosporine inhibits the reaction [[Myristic Acid co-treated with Glutamic Acid co-treated with malic acid] affects mitochondrial calcium ion homeostasis], in Muscle, Skeletal, Mitochondria (PMID 31629068)
- Cyclosporine results in decreased mitochondrial electron transport, NADH to ubiquinone, in Mitochondria (PMID 17265451)
- Cyclosporine results in decreased mitochondrial electron transport, succinate to ubiquinone, in Mitochondria (PMID 17265451)
- Cyclosporine inhibits the reaction [Doxorubicin results in decreased mitochondrion organization], in Myocytes, Cardiac, Cells, Cultured, Mitochondria (PMID 34105389)
- Cyclosporine inhibits the reaction [cypermethrin results in decreased NADH dehydrogenase (ubiquinone) activity], in Substantia Nigra, Neurons (PMID 25370934)
- Cyclosporine results in increased necrotic cell death, in Liver (PMID 33710703)
- nilotinib inhibits the reaction [Cyclosporine results in increased necrotic cell death], in Liver (PMID 33710703)
- allicin inhibits the reaction [Cyclosporine results in increased negative regulation of superoxide dismutase activity], in Kidney (PMID 27596067)
- Cyclosporine results in increased negative regulation of superoxide dismutase activity, in Kidney (PMID 27596067)
- Cyclosporine promotes the reaction [Nifedipine results in increased negative regulation of systemic arterial blood pressure], in Cardiovascular System (PMID 28899749)
- Cyclosporine results in increased negative regulation of telomere maintenance, in Kidney, Telomere (PMID 29975447)
- Acetylcysteine inhibits the reaction [Cyclosporine results in increased nitric oxide biosynthetic process], in Liver (PMID 17461432)
- Cyclosporine results in increased nitric oxide biosynthetic process, in Liver (PMID 17461432)
- allicin inhibits the reaction [[Cyclosporine affects nitric oxide metabolic process] which results in decreased abundance of Nitric Oxide], in Kidney (PMID 27596067)
- [Cyclosporine affects nitric oxide metabolic process] which results in decreased abundance of Nitric Oxide, in Kidney (PMID 27596067)
- Cyclosporine results in decreased oxidative phosphorylation, in Brain (PMID 15339861)
- Tocopherols inhibits the reaction [Cyclosporine results in decreased oxidative phosphorylation], in Brain (PMID 15339861)
- Cyclosporine inhibits the reaction [Excitatory Amino Acid Agonists results in increased positive regulation of apoptotic process], in Astrocytes, Cell Line (PMID 24675465)
- Cyclosporine inhibits the reaction [Paraquat results in increased positive regulation of apoptotic process], in PC12 Cells (PMID 25947082)
- Cyclosporine inhibits the reaction [Excitatory Amino Acid Agonists results in increased positive regulation of autophagic cell death], in Astrocytes, Cell Line (PMID 24675465)
- Cyclosporine inhibits the reaction [Paraquat results in increased positive regulation of cell death], in Mesencephalon, Neurons, Cells, Cultured (PMID 25947082)
- Cyclosporine results in increased positive regulation of cell death, in Kidney Tubules, Cell Line (PMID 24502637)
- Rifampin inhibits the reaction [Cyclosporine results in increased positive regulation of cell death], in Kidney Tubules, Cell Line (PMID 24502637)
- Cyclosporine inhibits the reaction [Excitatory Amino Acid Agonists results in decreased positive regulation of cell population proliferation], in Astrocytes, Cell Line (PMID 24675465)
- Cyclosporine inhibits the reaction [Thioctic Acid inhibits the reaction [Acetic Acid results in increased positive regulation of cellular extravasation]], in Colon, Intestinal Mucosa, Leukocytes (PMID 26276312)
- Cyclosporine inhibits the reaction [Thioctic Acid inhibits the reaction [Acetic Acid results in increased positive regulation of collagen fibril organization]], in Colon (PMID 26276312)
- Cyclosporine promotes the reaction [Nifedipine results in increased positive regulation of heart rate], in Heart (PMID 28899749)
- Cyclosporine results in increased positive regulation of heart rate, in Heart (PMID 28899749)
- Nifedipine promotes the reaction [Cyclosporine results in increased positive regulation of heart rate], in Heart (PMID 28899749)
- Cyclosporine inhibits the reaction [Paraquat results in increased positive regulation of hydrogen peroxide biosynthetic process], in Cells, Mitochondria (PMID 25947082)
- Celecoxib inhibits the reaction [Cyclosporine affects positive regulation of interleukin-2 production], in Kidney (PMID 24462674)
- Cyclosporine affects positive regulation of interleukin-2 production, in Kidney (PMID 24462674)
- Cyclosporine inhibits the reaction [Atractyloside results in increased positive regulation of mitochondrial depolarization], in Myocytes, Cardiac, Cells, Cultured (PMID 22226756)
- Cyclosporine inhibits the reaction [spermine nitric oxide complex results in increased positive regulation of mitochondrial depolarization], in Myocytes, Cardiac, Cells, Cultured (PMID 22226756)
- Cyclosporine inhibits the reaction [Atractyloside results in increased positive regulation of mitochondrial membrane permeability], in Myocytes, Cardiac, Cells, Cultured (PMID 22226756)
- Cyclosporine inhibits the reaction [endotoxin, Escherichia coli promotes the reaction [Diclofenac results in increased positive regulation of mitochondrial membrane permeability]], in Liver, Mitochondria (PMID 31813902)
- Cyclosporine inhibits the reaction [Excitatory Amino Acid Agonists results in increased positive regulation of mitochondrial membrane permeability], in Astrocytes, Cell Line (PMID 24675465)
- Cyclosporine inhibits the reaction [[Oxygen deficiency co-treated with Oxygen] inhibits the reaction [Calcium results in increased positive regulation of mitochondrial membrane permeability]], in Myocardium, Mitochondria (PMID 34358556)
- Cyclosporine inhibits the reaction [Paraquat results in increased positive regulation of mitochondrial membrane permeability], in Cells (PMID 25947082)
- Cyclosporine inhibits the reaction [spermine nitric oxide complex results in increased positive regulation of mitochondrial membrane permeability], in Myocytes, Cardiac, Cells, Cultured (PMID 22226756)
- Cyclosporine inhibits the reaction [Troglitazone results in increased positive regulation of mitochondrial membrane permeability], in Liver, Mitochondria (PMID 31708537)
- Cyclosporine inhibits the reaction [Excitatory Amino Acid Agonists results in decreased positive regulation of mitochondrial membrane potential], in Astrocytes, Cell Line (PMID 24675465)
- Cyclosporine inhibits the reaction [Paraquat results in decreased positive regulation of mitochondrial membrane potential], in Cells (PMID 25947082)
- Cyclosporine results in increased positive regulation of mitochondrial membrane potential, in Cells (PMID 25947082)
- [Cyclosporine co-treated with Acetic Acid] results in increased positive regulation of nitric oxide biosynthetic process, in Serum (PMID 26276312)
- [Cyclosporine co-treated with Thioctic Acid co-treated with Acetic Acid] results in increased positive regulation of nitric oxide biosynthetic process, in Serum (PMID 26276312)
- Cyclosporine inhibits the reaction [Paraquat results in increased positive regulation of reactive oxygen species biosynthetic process], in Cells (PMID 25947082)
- Cyclosporine promotes the reaction [Auranofin results in increased positive regulation of reactive oxygen species biosynthetic process], in Mitochondria, Heart (PMID 26975474)
- Cyclosporine promotes the reaction [[Auranofin results in increased positive regulation of reactive oxygen species biosynthetic process] which results in increased abundance of Hydrogen Peroxide], in Mitochondria, Heart (PMID 26975474)
- Cyclosporine results in increased positive regulation of reactive oxygen species biosynthetic process, in Aorta, Muscle, Smooth, Vascular, Cells, Cultured (PMID 11861326)
- Cyclosporine inhibits the reaction [[Diamide co-treated with Glutathione] results in increased positive regulation of release of cytochrome c from mitochondria], in Liver, Mitochondria, Liver (PMID 18634816)
- Cyclosporine inhibits the reaction [Paraquat results in increased positive regulation of release of cytochrome c from mitochondria], in Cells (PMID 25947082)
- Cyclosporine inhibits the reaction [Paraquat results in increased positive regulation of superoxide anion generation], in Cells, Mitochondria (PMID 25947082)
- Cyclosporine results in increased positive regulation of superoxide anion generation, in Kidney (PMID 28899749)
- Diclofenac inhibits the reaction [Cyclosporine results in increased positive regulation of superoxide anion generation], in Kidney (PMID 28899749)
- Diclofenac promotes the reaction [Enzyme Inhibitors inhibits the reaction [Cyclosporine results in increased positive regulation of superoxide anion generation]], in Kidney (PMID 28899749)
- Enzyme Inhibitors inhibits the reaction [Cyclosporine results in increased positive regulation of superoxide anion generation], in Kidney (PMID 28899749)
- Enzyme Inhibitors promotes the reaction [Diclofenac inhibits the reaction [Cyclosporine results in increased positive regulation of superoxide anion generation]], in Kidney (PMID 28899749)
- Cyclosporine inhibits the reaction [Acetic Acid results in decreased positive regulation of superoxide dismutase activity], in Colon (PMID 26276312)
- Cyclosporine results in increased positive regulation of systemic arterial blood pressure, in Cardiovascular System (PMID 28899749)
- Nifedipine inhibits the reaction [Cyclosporine results in increased positive regulation of systemic arterial blood pressure], in Cardiovascular System (PMID 28899749)
- Verapamil inhibits the reaction [Cyclosporine results in increased positive regulation of systemic arterial blood pressure], in Cardiovascular System (PMID 28899749)
- Celecoxib inhibits the reaction [Cyclosporine affects positive regulation of transforming growth factor beta1 production], in Kidney (PMID 24462674)
- Cyclosporine affects positive regulation of transforming growth factor beta1 production, in Kidney (PMID 24462674)
- Cyclosporine inhibits the reaction [Phenylephrine results in increased positive regulation of vasoconstriction], in Kidney, Blood Vessels (PMID 28899749)
- Nifedipine inhibits the reaction [Cyclosporine inhibits the reaction [Phenylephrine results in increased positive regulation of vasoconstriction]], in Kidney, Blood Vessels (PMID 28899749)
- Verapamil inhibits the reaction [Cyclosporine inhibits the reaction [Phenylephrine results in increased positive regulation of vasoconstriction]], in Kidney, Blood Vessels (PMID 28899749)
- Cyclosporine results in decreased prostaglandin biosynthetic process, in Urine (PMID 28886988)
- [Cyclosporine results in decreased prostaglandin biosynthetic process] which results in decreased abundance of 8-epi-prostaglandin F2alpha, in Urine (PMID 28886988)
- Cyclosporine results in increased protein-glutamine gamma-glutamyltransferase activity, in Serum (PMID 33710703)
- nilotinib inhibits the reaction [Cyclosporine results in increased protein-glutamine gamma-glutamyltransferase activity], in Serum (PMID 33710703)
- Cyclosporine results in increased protein oxidation, in Kidney (PMID 29975447)
- [acetovanillone co-treated with CAT protein] inhibits the reaction [Cyclosporine affects regulation of blood pressure], in Cardiovascular System (PMID 32298299)
- acetovanillone inhibits the reaction [Cyclosporine affects regulation of blood pressure], in Cardiovascular System (PMID 32298299)
- CAT protein inhibits the reaction [Cyclosporine affects regulation of blood pressure], in Cardiovascular System (PMID 32298299)
- Cyclosporine affects regulation of blood pressure, in Cardiovascular System (PMID 32298299)
- Cyclosporine inhibits the reaction [IGF2R protein promotes the reaction [lipopolysaccharide, E. coli O26-B6 affects regulation of cell size]], in Myoblasts, Cardiac, Cell Line, Transformed (PMID 39109785)
- Cyclosporine inhibits the reaction [lipopolysaccharide, E. coli O26-B6 promotes the reaction [IGF2R protein affects regulation of cell size]], in Myoblasts, Cardiac, Cell Line, Transformed (PMID 39109785)
- Cyclosporine inhibits the reaction [Arsenic Trioxide affects regulation of mitochondrial membrane permeability], in Liver, Microsomes (PMID 18022205)
- Cyclosporine inhibits the reaction [Doxorubicin affects regulation of mitochondrial membrane permeability], in Myocytes, Cardiac, Cells, Cultured, Mitochondria (PMID 34105389)
- [Cyclosporine co-treated with Adenosine Diphosphate] inhibits the reaction [Calcium promotes the reaction [[Myristic Acid co-treated with Glutamic Acid co-treated with malic acid] affects regulation of mitochondrial membrane potential]], in Muscle, Skeletal, Mitochondria (PMID 31629068)
- Cyclosporine inhibits the reaction [1-Methyl-4-phenylpyridinium results in decreased regulation of mitochondrial membrane potential], in Brain, Mitochondria (PMID 15985439)
- Cyclosporine inhibits the reaction [7-ketocholesterol affects regulation of mitochondrial membrane potential], in PC12 Cells (PMID 25845326)
- Cyclosporine inhibits the reaction [[Calcium co-treated with Phosphates] results in decreased regulation of mitochondrial membrane potential], in Brain, Mitochondria (PMID 15985439)
- Cyclosporine inhibits the reaction [Celecoxib affects regulation of mitochondrial membrane potential], in Heart, Mitochondria (PMID 34668290)
- Cyclosporine inhibits the reaction [cyanoginosin LR affects regulation of mitochondrial membrane potential], in Testis, Cells, Cultured, Mitochondria (PMID 31157505)
- Cyclosporine results in decreased regulation of organ growth, in Pancreas (PMID 15001429)
- Cyclosporine results in decreased regulation of organ growth, in Testis (PMID 2128298)
- Cyclosporine results in decreased regulation of organ growth, in Epididymis (PMID 2128298)
- Cyclosporine results in decreased regulation of organ growth, in Prostate (PMID 2128298)
- Cyclosporine results in decreased regulation of organ growth, in Seminal Vesicles (PMID 2128298)
- Testosterone Propionate inhibits the reaction [Cyclosporine results in decreased regulation of organ growth], in Testis (PMID 2128298)
- Testosterone Propionate inhibits the reaction [Cyclosporine results in decreased regulation of organ growth], in Epididymis (PMID 2128298)
- Testosterone Propionate inhibits the reaction [Cyclosporine results in decreased regulation of organ growth], in Prostate (PMID 2128298)
- Testosterone Propionate inhibits the reaction [Cyclosporine results in decreased regulation of organ growth], in Seminal Vesicles (PMID 2128298)
- Vitamin E inhibits the reaction [Cyclosporine results in decreased regulation of organ growth], in Pancreas (PMID 15001429)
- Cyclosporine inhibits the reaction [Lithium Carbonate results in increased release of cytochrome c from mitochondria], in Mitochondria (PMID 27588890)
- Cyclosporine results in increased response to oxidative stress, in Plasma (PMID 15001429)
- Cyclosporine results in increased response to oxidative stress, in Brain (PMID 15339861)
- Everolimus inhibits the reaction [Cyclosporine results in increased response to oxidative stress], in Brain (PMID 15339861)
- Sirolimus promotes the reaction [Cyclosporine results in increased response to oxidative stress], in Brain (PMID 15339861)
- Tocopherols inhibits the reaction [Cyclosporine results in increased response to oxidative stress], in Brain (PMID 15339861)
- Vitamin E inhibits the reaction [Cyclosporine results in increased response to oxidative stress], in Plasma (PMID 15001429)
- Curcumin inhibits the reaction [[Cyclosporine results in increased site of double-strand break] which results in increased abundance of 8-Hydroxy-2'-Deoxyguanosine], in Testis (PMID 32569592)
- Cyclosporine results in increased site of double-strand break, in Testis (PMID 32569592)
- [Cyclosporine results in increased site of double-strand break] which results in increased abundance of 8-Hydroxy-2'-Deoxyguanosine, in Testis (PMID 32569592)
- Cyclosporine results in decreased spermatogenesis, in Testis (PMID 2128298)
- Testosterone Propionate inhibits the reaction [Cyclosporine results in decreased spermatogenesis], in Testis (PMID 2128298)
- Acetylcysteine inhibits the reaction [Cyclosporine results in decreased superoxide dismutase activity], in Liver (PMID 17461432)
- Ascorbic Acid inhibits the reaction [Cyclosporine results in decreased superoxide dismutase activity], in Kidney (PMID 19391111)
- Cyclosporine results in decreased superoxide dismutase activity, in Kidney (PMID 19391111)
- Cyclosporine results in decreased superoxide dismutase activity, in Liver (PMID 17461432, 33710703)
- nilotinib inhibits the reaction [Cyclosporine results in decreased superoxide dismutase activity], in Liver (PMID 33710703)
- S-allylcysteine inhibits the reaction [Cyclosporine results in decreased superoxide dismutase activity], in Kidney (PMID 19391111)
- [Cyclosporine results in increased uptake of Phenobarbital] which results in decreased transepithelial transport, in Brain, Microvessels, Endothelial Cells, Cells, Cultured (PMID 18063342)
- Celecoxib inhibits the reaction [Cyclosporine affects urate metabolic process], in Serum (PMID 24462674)
- Cyclosporine affects urate metabolic process, in Serum (PMID 24462674)
- Cyclosporine affects urate metabolic process, in Plasma (PMID 16858688)
- Ascorbic Acid inhibits the reaction [Cyclosporine results in increased urate transport], in Serum (PMID 19391111)
- Cyclosporine results in increased urate transport, in Serum (PMID 19391111)
- S-allylcysteine inhibits the reaction [Cyclosporine results in increased urate transport], in Serum (PMID 19391111)
- Ascorbic Acid inhibits the reaction [Cyclosporine results in increased urea transport], in Serum (PMID 19391111)
- Cyclosporine results in increased urea transport, in Serum (PMID 19391111)
- S-allylcysteine inhibits the reaction [Cyclosporine results in increased urea transport], in Serum (PMID 19391111)
- allicin inhibits the reaction [Cyclosporine affects urinary bladder smooth muscle contraction], in Urinary Bladder (PMID 27596067)
- Cyclosporine affects urinary bladder smooth muscle contraction, in Urinary Bladder (PMID 27596067)
- 3-(4-methylphenylsulfonyl)-2-propenenitrile inhibits the reaction [Cyclosporine promotes the reaction [sarafotoxins s6 results in increased vascular associated smooth muscle contraction]], in Mesenteric Arteries (PMID 25772258)
- Cyclosporine promotes the reaction [sarafotoxins s6 results in increased vascular associated smooth muscle contraction], in Mesenteric Arteries (PMID 25772258)
- Dactinomycin inhibits the reaction [Cyclosporine promotes the reaction [sarafotoxins s6 results in increased vascular associated smooth muscle contraction]], in Mesenteric Arteries (PMID 25772258)
- SB 203580 inhibits the reaction [Cyclosporine promotes the reaction [sarafotoxins s6 results in increased vascular associated smooth muscle contraction]], in Mesenteric Arteries (PMID 25772258)
- U 0126 inhibits the reaction [Cyclosporine promotes the reaction [sarafotoxins s6 results in increased vascular associated smooth muscle contraction]], in Mesenteric Arteries (PMID 25772258)
- Cyclosporine results in increased vasoconstriction, in Kidney, Blood Vessels (PMID 2778718)
- Cyclosporine results in increased vasoconstriction, in Kidney (PMID 10484530)
- Cyclosporine results in increased vasoconstriction, in Kidney, Arteries (PMID 2301595)
- Dexamethasone inhibits the reaction [Cyclosporine results in increased vasoconstriction], in Kidney (PMID 10484530)
- Gallopamil inhibits the reaction [Cyclosporine results in increased vasoconstriction], in Kidney, Blood Vessels (PMID 2778718)
- Nifedipine inhibits the reaction [Cyclosporine results in increased vasoconstriction], in Kidney, Blood Vessels (PMID 2778718)
- Phenoxybenzamine inhibits the reaction [Cyclosporine results in increased vasoconstriction], in Kidney, Blood Vessels (PMID 2778718)
- [Quinacrine co-treated with Potassium co-treated with Calcium Channel Blockers] inhibits the reaction [Cyclosporine results in increased vasoconstriction], in Kidney, Blood Vessels (PMID 2778718)
- Quinacrine inhibits the reaction [Cyclosporine results in increased vasoconstriction], in Kidney, Blood Vessels (PMID 2778718)
- [Cyclosporine co-treated with Thioctic Acid] promotes the reaction [Acetic Acid results in increased vasodilation], in Serum (PMID 26276312)
- Cyclosporine inhibits the reaction [Carbachol results in increased vasodilation], in Kidney, Blood Vessels (PMID 28899749)
- Cyclosporine inhibits the reaction [[Enzyme Inhibitors co-treated with Diclofenac] inhibits the reaction [14,15-epoxy-5,8,11-eicosatrienoic acid results in increased vasodilation]], in Kidney, Blood Vessels (PMID 28899749)
- Cyclosporine inhibits the reaction [[Enzyme Inhibitors co-treated with Diclofenac] inhibits the reaction [Carbachol results in increased vasodilation]], in Kidney, Blood Vessels (PMID 28899749)
- Cyclosporine inhibits the reaction [HET0016 promotes the reaction [Carbachol results in increased vasodilation]], in Kidney, Blood Vessels (PMID 28899749)
- Cyclosporine promotes the reaction [14,15-epoxy-5,8,11-eicosatrienoic acid results in increased vasodilation], in Kidney, Blood Vessels (PMID 28899749)
- Cyclosporine promotes the reaction [endothelium-dependent hyperpolarization factor results in increased vasodilation], in Kidney, Blood Vessels (PMID 28899749)
- Cyclosporine promotes the reaction [N-methylsulfonyl-6-(2-propargyloxyphenyl)hexanamide inhibits the reaction [Carbachol results in increased vasodilation]], in Kidney, Blood Vessels (PMID 28899749)
- Diclofenac inhibits the reaction [Cyclosporine inhibits the reaction [Carbachol results in increased vasodilation]], in Kidney, Blood Vessels (PMID 28899749)
- [Enzyme Inhibitors co-treated with Diclofenac co-treated with Cyclosporine] inhibits the reaction [Carbachol results in increased vasodilation], in Kidney, Blood Vessels (PMID 28899749)
- [Enzyme Inhibitors co-treated with Diclofenac co-treated with Cyclosporine] promotes the reaction [Carbachol results in increased vasodilation], in Kidney, Blood Vessels (PMID 28899749)
- [Enzyme Inhibitors co-treated with Diclofenac] inhibits the reaction [Cyclosporine inhibits the reaction [Carbachol results in increased vasodilation]], in Kidney, Blood Vessels (PMID 28899749)
- Enzyme Inhibitors inhibits the reaction [Cyclosporine inhibits the reaction [Carbachol results in increased vasodilation]], in Kidney, Blood Vessels (PMID 28899749)
- Nifedipine inhibits the reaction [[Cyclosporine co-treated with Enzyme Inhibitors co-treated with Diclofenac] promotes the reaction [Carbachol results in increased vasodilation]], in Kidney, Blood Vessels (PMID 28899749)
- Nifedipine inhibits the reaction [Cyclosporine inhibits the reaction [HET0016 promotes the reaction [Carbachol results in increased vasodilation]]], in Kidney, Blood Vessels (PMID 28899749)
- Verapamil promotes the reaction [[Cyclosporine co-treated with Enzyme Inhibitors co-treated with Diclofenac] promotes the reaction [Carbachol results in increased vasodilation]], in Kidney (PMID 28899749)
- Verapamil promotes the reaction [Cyclosporine promotes the reaction [N-methylsulfonyl-6-(2-propargyloxyphenyl)hexanamide inhibits the reaction [Carbachol results in increased vasodilation]]], in Kidney (PMID 28899749)
- Ascorbic Acid inhibits the reaction [Cyclosporine results in decreased vitamin E biosynthetic process], in Kidney (PMID 19391111)
- Cyclosporine results in decreased vitamin E biosynthetic process, in Kidney (PMID 19391111)
- S-allylcysteine inhibits the reaction [Cyclosporine results in decreased vitamin E biosynthetic process], in Kidney (PMID 19391111)
- Cyclosporine results in decreased xenobiotic detoxification by transmembrane export across the plasma membrane, in Brain, Endothelial Cells, Cell Line, Transformed (PMID 14675146)
- [Cyclosporine results in decreased xenobiotic detoxification by transmembrane export across the plasma membrane] which results in decreased export of Vincristine, in Brain, Endothelial Cells, Cell Line, Transformed (PMID 14675146)
- [Atorvastatin results in decreased xenobiotic transmembrane transport] which results in increased uptake of Cyclosporine, in Hepatocytes, Cells, Cultured (PMID 24502637)
- Cyclosporine results in decreased xenobiotic transmembrane transport, in Blood-Brain Barrier, Cells, Cultured (PMID 26593909)
- [Cyclosporine results in decreased xenobiotic transmembrane transport] which results in increased uptake of Xanthenes analog, in Blood-Brain Barrier, Cells, Cultured (PMID 26593909)
- [Fenofibrate results in decreased xenobiotic transmembrane transport] which results in increased uptake of Cyclosporine, in Hepatocytes, Cells, Cultured (PMID 24502637)
